# beta-dihydromenaquinone-9 omega-hydroxylase
KEGG ortholog K21199
Symbol: CYP128
EC: 1.14.15.27

Functional classification
  KEGG Orthology (KO) > Brite Hierarchies > Protein families: metabolism > Cytochrome P450
  Enzymes > 1. Oxidoreductases > 1.14  Acting on paired donors, with incorporation or reduction of molecular oxygen > 1.14.15  With reduced iron-sulfur protein as one donor, and incorporation of one atom of oxygen into the other donor > 1.14.15.27  beta-dihydromenaquinone-9 omega-hydroxylase
  Cytochrome P450 > Cytochrome P450, bacteria type > CYP128 family

Genes in model organisms
  Mycobacterium tuberculosis H37Rv: cyp128

Cross-references
  COG: COG2124

References
  Sogi KM et al. Biosynthesis and Regulation of Sulfomenaquinone, a Metabolite Associated with Virulence in Mycobacterium tuberculosis. ACS Infect Dis 2:800-806 (2016) doi:10.1021/acsinfecdis.6b00106
